pyrimidine deoxyribonucleotides de novo biosynthesis II

Source: MetaCyc pathway diagram

Identifier: PWY-7187

Processes:
1. CTP + formate + H+ => CO2 + H2O + dCTP
   catalysed by: NrdD (needs or is activated by Zn2+, ATP) (inhibited by dATP)
2. dCTP + H+ + H2O => dUTP + ammonium
   catalysed by: Dcd (inhibited by dTTP, dUTP, phosphate); Dcd
3. H+ + UTP + formate => dUTP + H2O + CO2
   catalysed by: NrdD (needs or is activated by ATP) (inhibited by dATP)
4. dUTP + H2O => H+ + dUMP + diphosphate
   catalysed by: Dut (needs or is activated by Mg2+) (inhibited by 2'-deoxyuridine 5'-α,β-imido-diphosphate, dUMP); NudI; AT3G46940; Dut (needs or is activated by Zn2+) (inhibited by EDTA, o-phenanthroline, EGTA); mitochondrial deoxyuridine 5'-triphosphate nucleotidohydrolase
5. a 5,10-methylenetetrahydrofolate + dUMP => dTMP + a 7,8-dihydrofolate
   catalysed by: dihydrofolate reductase / thymidylate synthase; TS; thymidylate synthase; ThyA (needs or is activated by Mg2+, 2-mercaptoethanol) (inhibited by (-)5,10-methylene-5,6,7,8-tetrahydrofolate); dihydrofolate reductase/thymidylate synthase; ThyA (inhibited by F-dUMP, 1843U89)
6. dTMP + ATP => dTDP + ADP
   catalysed by: TMPK (needs or is activated by Mg2+) (inhibited by 3'-azido-3'-deoxythymidine 5'-phosphate); YJR057W; thymidylate kinase; AT5G59440; Tmk (needs or is activated by Mg2+) (inhibited by dUMP, K+, Na+, ammonium, 5-iodo-2'-dUMP, ATP, dTTP, dCTP)
7. ATP + dTDP => ADP + dTTP
   catalysed by: Ndk; nucleoside diphosphate kinase (NDK A, NDK B); AT4G09320; nucleoside diphosphate kinase; Adk
